Nfib (nuclear factor I/B)
Mus musculus, TRRUST v2

Content: regulatory links found by sentence-based text mining and checked by hand

Activated targets (1):
- Col2a1 (collagen, type II, alpha 1): PMID 17904922

Targets, direction not stated (1):
- Fam89b (family with sequence similarity 89, member B): PMID 9056636
